Relations of Homo sapiens OR6P1 in Comparative Toxicogenomics Database, through Pathway Commons

OR6P1 is affected by Arsenic [PMID 25304211]; benzo[a]pyrene [PMID 27901495]; butanal [PMID 26079696].